IMP biosynthesis via salvage pathway in Methanocorpusculum labreanum (strain ATCC 43576 / DSM 4855 / Z)

Class: Purine metabolism

Sub-pathway: IMP from hypoxanthine
Step 1 of 1: Hypoxanthine/guanine phosphoribosyltransferase, gene hpt (Mlab_0219), UniProt A2SPY9, EC 2.4.2.8
  IMP + diphosphate = hypoxanthine + 5-phospho-alpha-D-ribose 1-diphosphate [RHEA:17973]
  GMP + diphosphate = guanine + 5-phospho-alpha-D-ribose 1-diphosphate [RHEA:25424]
  Location: Cytoplasm
  Function: Catalyzes a salvage reaction resulting in the formation of IMP that is energically less costly than de novo synthesis.
  Evidence for the pathway: by sequence model
